Target: ZNF585B
Organism: Homo sapiens
Identifier: Q52M93
Protein name: Zinc finger protein 585B

Regulation collected from pathway and interaction resources:
1. Binding partners, no direction known: RIC8A [HPRD, SPIKE; PMID 16169070]

Intercellular roles and location: intracellular